Reaction: 2 a reduced ferredoxin [iron-sulfur] cluster (MNXM169) + 2 H(+) (MNXM1) + O2 (MNXM735438) + 1-18:2-2-18:3-digalactosyldiacylglycerol (MNXM9565) = 2 an oxidized ferredoxin [iron-sulfur] cluster (MNXM178) + 1-18:3-2-18:3-digalactosyldiacylglycerol (MNXM9573) + 2 H2O (WATER)
Mass and charge balanced.

The same reaction in each source database:
- MetaCyc: 1-18:2-2-18:3-digalactosyldiacylglycerol + dioxygen + 2 a reduced ferredoxin [iron-sulfur] cluster + 2 H+ => 1-18:3-2-18:3-digalactosyldiacylglycerol + 2 H2O + 2 an oxidized ferredoxin [iron-sulfur] cluster

Names: sn-2 acyl-lipid omega-3 desaturase (ferredoxin)
EC numbers: 1.14.19.35 (sn-2 acyl-lipid omega-3 desaturase (ferredoxin))
Source identifiers: MetaCyc RXN-8314
MetaNetX MNXR122250
